Organism: Citrifermentans bemidjiense (strain ATCC BAA-1014 / DSM 16622 / JCM 12645 / Bem) (Geobacter bemidjiensis)

Sub-pathway: L-tryptophan from chorismate
Step 2 of 5: Anthranilate phosphoribosyltransferase, gene trpD (Gbem_1956), UniProt B5EBU6, EC 2.4.2.18
  N-(5-phospho-beta-D-ribosyl)anthranilate + diphosphate = 5-phospho-alpha-D-ribose 1-diphosphate + anthranilate [RHEA:11768]
  Cofactors: Mg(2+)
  Evidence for the pathway: by sequence model
Step 3 of 5: N-(5'-phosphoribosyl)anthranilate isomerase, gene trpF (Gbem_1960), UniProt B5EBV0, EC 5.3.1.24
  N-(5-phospho-beta-D-ribosyl)anthranilate = 1-(2-carboxyphenylamino)-1-deoxy-D-ribulose 5-phosphate [RHEA:21540]
  Evidence for the pathway: by sequence model
Step 5 of 5: Tryptophan synthase alpha chain, gene trpA (Gbem_3350), UniProt B5EAK6, EC 4.2.1.20
  (1S,2R)-1-C-(indol-3-yl)glycerol 3-phosphate + L-serine = D-glyceraldehyde 3-phosphate + L-tryptophan + H2O [RHEA:10532]
  Evidence for the pathway: by sequence model

Pathway: L-tryptophan biosynthesis (amino-acid biosynthesis) in Citrifermentans bemidjiense (strain ATCC BAA-1014 / DSM 16622 / JCM 12645 / Bem) (Geobacter bemidjiensis).
